Therapeutic Intervention in Cancer by Isoliquiritigenin from Licorice: A Natural Antioxidant and Redox Regulator
Therapeutic Intervention in Cancer by Isoliquiritigenin from Licorice: A Natural Antioxidant and Redox Regulator. Zhu Zhang, et al. Antioxidants (Basel). 2022 Jul;11(7):1349. PMC9311861, F2

Biosynthetic pathway of herbal isoflavonoids—the ISL-calycosin cascade.
